SYNPO (Homo sapiens): relations recorded in Comparative Toxicogenomics Database
Gene-to-gene relations here were derived automatically, often by joining two papers through a shared chemical. They need not mean that one gene acts on the other.

SYNPO has its expression controlled by ESR2 [PMID 19059307]; INS [PMID 28628672]; NOG [PMID 27188386]; TGFB1 [PMID 30165855].
SYNPO is affected by (+)-catechin [PMID 24763279]; 17beta-estradiol [PMID 30165855]; 2,3,7,8-tetrachlorodibenzodioxine [PMID 19684285, 19770486, 32109520]; 2,4,6-tribromophenol [PMID 31675489]; 3,3',5,5'-tetrabromobisphenol A [PMID 31675489]; 3-isobutyl-1-methyl-7H-xanthine [PMID 28628672]; Aflatoxin B2 alpha [PMID 30157460]; Arsenic [PMID 25304211]; CGP 52608 [PMID 28238834]; Delta(9)-tetrahydrocannabinol [PMID 29691375]; FR900359 [PMID 37730182]; N(alpha)-methyl-L-tryptophan [PMID 31054353]; N-methyl-4-phenylpyridinium [PMID 24810058]; Nicotine [PMID 23825647]; Resveratrol [PMID 23557933]; S-(1,2-dichlorovinyl)-L-cysteine [PMID 33725128]; Selenium [PMID 19244175]; Vitamin E [PMID 19244175]; benzo[a]pyrene [PMID 27901495, 30157460]; bisphenol A [PMID 28628672, 31675489]; butanal [PMID 26079696]; cadmium atom [PMID 35301059]; caffeine [PMID 35688186]; cisplatin [PMID 27392435]; clothianidin [PMID 29044138].
SYNPO is affected by coumarin [PMID 35688186]; cycloheximide [PMID 19684285]; cyclosporin A [PMID 27989131]; dexamethasone [PMID 28628672]; dioxygen [PMID 26516004]; dorsomorphin [PMID 27188386]; doxorubicin [PMID 29803840]; entinostat [PMID 27188386]; folic acid [PMID 21867686]; genistein [PMID 25136773]; indometacin [PMID 28628672]; methapyrilene [PMID 30157460]; methyl methanesulfonate [PMID 23649840]; propanal [PMID 26079696]; raloxifene hydrochloride [PMID 19059307]; sulforaphane [PMID 31838189]; tamoxifen [PMID 19059307]; valproic acid [PMID 23179753, 26272509, 27188386].
SYNPO is in a complex with RORA.